(S)-malate(2-) (Homo sapiens): relations recorded in HumanCyc
The pairs below are inferred automatically from reactions and complexes. Any citations are for those, not for the pair itself.

(S)-malate(2-) is produced from acetyl-CoA(4-); glyoxylate.
(S)-malate(2-) is used to produce pyruvate [PMID 1935931, 1993674, 7757881, 7818469, 12121650, 12962632 and 9 more].